Characterised fungal biosynthetic genes: enfumafungin (FunBGCs)

Organism: Hormonema carpetanum ATCC 74360

Genes, in cluster order
- efuL (AWW17222.1): short-chain dehydrogenase/reductase EfuL